PAX9-MSX1 complex

Organism: Homo sapiens

Subunits
Homeobox protein MSX-1 (MSX1, UniProt P28360). Acts as a transcriptional repressor. May play a role in limb-pattern formation. Acts in cranofacial development and specifically in odontogenesis. Expression in the developing nail bed mesenchyme is important for nail plate thickness and integrity.
Paired box protein Pax-9 (PAX9, UniProt P55771). Transcription factor required for normal development of thymus, parathyroid glands, ultimobranchial bodies, teeth, skeletal elements of skull and larynx as well as distal limbs.